Possible Homo sapiens genes, matched automatically to the figure's text: EP300, MAPK12, MAPK14, MAPK13, MAPK8, FFAR1, MAPK10, MAPK3, SIRT1, MAPK11, RXRG, MAPK1, MAPK9, RXRB, RXRA

Caption: Proposed GPR40 and PPARγ integrated signal transduction pathway in human endothelial cells. In the classical PPARγ signaling pathway, RGZ binds directly to PPARγ, inducing a conformational change that results in its dissociation from co-repressors (not depicted), such as nuclear co-repressor and histone deacetylases, and the recruitment of co-activators, including PGC1α and EP300. However, as shown here, RGZ and other PPARγ ligands also bind to and activate GPR40 on the cell surface, resulting in p38 MAPK phosphorylation, which in turn phosphorylates and thereby activates both PGC1α and EP300. As noted, PGC1α deacetylation by SIRT1 is also essential for its activation. Phosphorylation releases PGC1α from its repressor p160MBP and leads to a conformational change, permitting PGC1α to dock with PPARγ and recruit newly activated EP300. EP300 is a histone acetyltransferase that remodels local chromatin and enhances gene transcription. The activated PPARγ complex thus heterodimerizes with retinoid X receptor, which binds to peroxisome proliferator response elements in accessible promoters, inducing the transcription of target genes.
Paper: G Protein-coupled Receptor 40 (GPR40) and Peroxisome Proliferator-activated Receptor γ (PPARγ). Shuibang Wang, et al. J Biol Chem. 2015 Aug 7;290(32):19544-19557. PMC4528122, F7
Pathway figure: Proposed GPR40 and PPARG integrated signal transduction pathway in human endothelial cells
